A mathematical model (Homo sapiens)

Compartments: default (size 1)

Species
- G_p: initial 178; CHEBI:17234
- G_t: initial 135; CHEBI:17234
- I_l: initial 4.5; UniProt P01308 INS
- I_p: initial 1.25; UniProt P01308 INS
- Q_sto1: initial 78000; CHEBI:17234
- Q_gut: initial 0; CHEBI:17234
- I_1: initial 25; UniProt P01308 INS
- I_d: initial 25
- X: initial 0; UniProt P01308 INS
- I_po: initial 3.6; UniProt P01308 INS
- Y: initial 0
- Q_sto2: initial 0; CHEBI:17234

Rules and equations
- aa = 5 / 2 / (1 - b) / D
- cc = 5 / 2 / d / D
- EGP = k_p1 - k_p2 * G_p - k_p3 * I_d - k_p4 * I_po
- V_mmax = (1 - part) * (V_m0 + V_mX * X)
- U_idm = V_mmax * G_t / (K_m0 + G_t)
- E = 0
- S = gamma * I_po
- I = I_p / V_I
- G = G_p / V_G
- HE = (-m_5) * S + m_6
- m_3 = HE * m_1 / (1 - HE)
- Q_sto = Q_sto1 + Q_sto2
- Ra = f * k_abs * Q_gut / BW
- k_empt = k_min + (k_max - k_min) / 2 * (tanh(aa * (Q_sto - b * D)) - tanh(cc * (Q_sto - d * D)) + 2)
- U_id = U_idm
- U = U_ii + U_id
- S_po = Y + K * (EGP + Ra - E - U_ii - k_1 * G_p + k_2 * G_t) / V_G + S_b
- d(G_p)/dt = EGP + Ra - E - U_ii - k_1 * G_p + k_2 * G_t
- d(G_t)/dt = -U_id + k_1 * G_p - k_2 * G_t
- d(I_l)/dt = (-m_1) * I_l - m_3 * I_l + m_2 * I_p + S
- d(I_p)/dt = (-m_2) * I_p - m_4 * I_p + m_1 * I_l
- d(Q_sto1)/dt = (-k_gri) * Q_sto1
- d(Q_sto2)/dt = (-k_empt) * Q_sto2 + k_gri * Q_sto1
- d(Q_gut)/dt = (-k_abs) * Q_gut + k_empt * Q_sto2
- d(I_1)/dt = (-k_i) * (I_1 - I)
- d(I_d)/dt = (-k_i) * (I_d - I_1)
- d(X)/dt = (-p_2U) * X + p_2U * (I - I_b)
- d(I_po)/dt = (-gamma) * I_po + S_po
- d(Y)/dt = (-alpha) * (Y - beta * (G - G_b))

Parameters
V_G = 1.88; k_1 = 0.065; k_2 = 0.079; G_b = 95; V_I = 0.05; m_1 = 0.19; m_2 = 0.484; m_4 = 0.194; m_5 = 0.0304; m_6 = 0.6471; HE_b = 0.6; I_b = 25
S_b = 1.8; S_b_minus = -1.8; k_max = 0.0558; k_min = 0.008; k_abs = 0.057; k_gri = 0.0558; f = 0.9; b = 0.82; d = 0.01; BW = 78; k_p1 = 2.7; k_p2 = 0.0021
k_p3 = 0.009; k_p4 = 0.0618; k_i = 0.0079; U_ii = 1; V_m0 = 2.5; V_mX = 0.047; K_m0 = 225.59; p_2U = 0.0331; part = 0.2; K = 2.3; alpha = 0.05; beta = 0.11
gamma = 0.5; k_e1 = 0.0005; k_e2 = 339; D = 78000

This is DallaMan2007_MealModel_GlucoseInsulinSystem (BioModels BIOMD0000000379).

Organism: Homo sapiens
Publication: PMID 17926672
Annotated as: GO:0061178

This a model from the article:
Meal simulation model of the glucose-insulin system.
Dalla Man C, Rizza RA, Cobelli C.IEEE Trans Biomed Eng.2007 Oct;54(10):1740-9. 17926672,
Abstract:
A simulation model of the glucose-insulin system in the postprandial state can be useful in several circumstances, including testing of glucose sensors, insulin infusion algorithms and decision support systems for diabetes. Here, we present a new simulation model in normal humans that describes the physiological events that occur after a meal, by employing the quantitative knowledge that has become available in recent years. Model parameters were set to fit the mean data of a large normal subject database that underwent a triple tracer meal protocol which provided quasi-model-independent estimates of major glucose and insulin fluxes, e.g., meal rate of appearance, endogenous glucose production, utilization of glucose, insulin secretion. By decomposing the system into subsystems, we have developed parametric models of each subsystem by using a forcing function strategy. Model results are shown in describing both a single meal and normal daily life (breakfast, lunch, dinner) in normal. The same strategy is also applied on a smaller database for extending the model to type 2 diabetes